BRAF-CNK1 complex, not RAS stimulated
Homo sapiens, CORUM

The authors showed that in contrast to Raf-1, B-Raf bound to CNK1 without the coexpression of activated Ras.

Functions: signaling
Cell line: HEK 293T cells
Purification: anti tag coimmunoprecipitation
Reference: PMID 15845549

Subunits (2):
- BRAF (B-Raf proto-oncogene, serine/threonine kinase): Serine/threonine-protein kinase B-raf
- CNKSR1 (connector enhancer of kinase suppressor of Ras 1): Connector enhancer of kinase suppressor of ras 1
